Gene cluster studied by experiment.
Organism: Maribacter dokdonensis 62-1
Genome: NZ_CAJQES010000017.1, 10692-25936
Loci: KCP55_RS09490-KCP55_RS09545 (MAR621_03471-MAR621_03483)
Evidence: sequence homology analysis
PMID: 33912144

Genes in order:

KCP55_RS09490, 1-939 (+): energy transducer TonB
KCP55_RS09495, 936-2150 (+): folylpolyglutamate synthase/dihydrofolate synthase family protein
KCP55_RS09505, 3159-6263 (+): transporter, TC 1.B.14.6.1
KCP55_RS09510, 6283-7731 (+): RagB/SusD family nutrient uptake outer membrane protein
KCP55_RS09515, 7787-9655 (+): PKD domain-containing protein
KCP55_RS09520, 9706-10581 (+): CAZyme, PL7
KCP55_RS09525, 10591-11562 (+): CAZyme, PL7
KCP55_RS09530, 11748-12449 (+): transcription factor, GntR,DBD-SUPERFAMILY + 0039384
KCP55_RS09535, 12539-13801 (+): Nramp family divalent metal transporter
KCP55_RS09545 (murF), 13968-15245 (-): UDP-N-acetylmuramoyl-tripeptide--D-alanyl-D- alanine ligase

Name of this entry: alginate degradation locus of Maribacter dokdonensis 62-1 (PUL0655).